Caption: Schematic depiction of the Francisella glycolytic and gluconeogenic pathways. F. tularensis possesses a complete glycolysis and gluconeogenesis pathways as well as an intact TCA cycle. In contrast, it lacks a functional Entner-Doudoroff (ED) pathway and the oxidative branch of the Pentose phosphate pathway (PPP), in red-dotted arrows. PPP*, the non-oxidative branch of the PPP is still functional. Ppdk and FBPase (in red) represent only two enzymatic steps specifically acting in the gluconeogenic direction. The dotted green arrows indicate the non-oxidative part of the Pentose Phosphate Pathway. Gene numbers in F. novicida: pgm (FTN_0514); pgi (FTN_0663); gpml (FTN_0648); eno (FTN_0621); glpX (FTN_0298); pfk (FTN_1210); (FTN_1631); glpD (FTN_1584); glpK (FTN_1585). xess, essential genes. *Expression of fba and pgK have shown to be up-regulated in BMM (Wehrly et al., ). F. tularensis Schu S4 and F. novicida U112 are able to ferment glycerol but the enzymes involved are unknown. F. tularensis LVS is unable to ferment glycerol. DHAP, Dihydroxyacetone phosphate (or Glycerone-Phosphate); GAP, glyceraldehyde 3-phosphate; PEP, phosphoenolpyruvate.
Paper: Importance of Metabolic Adaptations in Francisella Pathogenesis. Jason Ziveri, et al. Front Cell Infect Microbiol. 2017;7:96. PMC5368251, F2
Pathway figure: Schematic depiction of the Francisella glycolytic and gluconeogenic pathways
